# lipopolysaccharide transport system

Organism: Escherichia coli K-12

## Subunits
Lipopolysaccharide export system protein lptA (lptA, UniProt P0ADV1). Involved in lipopolysaccharide binding. Required for the translocation of lipopolysaccharide (LPS) from the inner membrane to the outer membrane. May act as a chaperone that facilitates LPS transfer across the aquaeous environment of the periplasm. Interacts specifically with the lipid A domain of LPS.
Lipopolysaccharide export system permease protein lptF (lptF, UniProt P0AF98). Involved in lipopolysaccharide-transporting ATPase acti. Part of the ABC transporter complex lptBFG involved in the translocation of lipopolysaccharide (LPS) from the inner membrane to the outer membrane.
Lipopolysaccharide export system protein lptC (lptC, UniProt P0ADV9). Involved in lipopolysaccharide transmembrane transporter activity. Required for the translocation of lipopolysaccharide (LPS) from the inner membrane to the outer membrane.
Lipopolysaccharide export system ATP-binding protein lptB (lptB, UniProt P0A9V1), 2 copies, EC 3.6.3.-. Involved in nucleotide binding. Part of the ABC transporter complex lptBFG involved in the translocation of lipopolysaccharide (LPS) from the inner membrane to the outer membrane. Probably responsible for energy coupling to the transport system.
Lipopolysaccharide export system permease protein lptG (lptG, UniProt P0ADC6). Involved in lipopolysaccharide transport. Part of the ABC transporter complex lptBFG involved in the translocation of lipopolysaccharide (LPS) from the inner membrane to the outer membrane.
outer membrane lipopolysaccharide transport and assembly complex - LptE subunit (lptE, UniProt P0ADC1). Together with LptD, is involved in the assembly of lipopolysaccharide (LPS) at the surface of the outer membrane. Required for the proper assembly of LptD. Binds LPS and may serve as the LPS recognition site at the outer membrane.
outer membrane lipopolysaccharide transport and assembly complex - LptD subunit (lptD, UniProt P31554). Together with LptE, is involved in the assembly of lipopolysaccharide (LPS) at the surface of the outer membrane. Contributes to n-hexane resistance.

## Transport
phosphoethanolamine-Kdo2-lipid A: Cytosol => Extracellular Space; transporter in Outer Membrane